MNXR170429: reaction in the MetaNetX namespace

Reaction: (3R)-hydroxy-4-methylhexanoyl-[ACP] (MNXM1090829) + NADP(+) (MNXM5) = 4-methyl-3-oxohexanoyl-[ACP] (MNXM1091343) + NADPH (MNXM738702)
Not balanced or not checked.
Compounds:
- (3R)-hydroxy-4-methylhexanoyl-[ACP] (MNXM1090829; rheaG:14096)
- NADP(+) (MNXM5; chebi:58349), C21H25N7O17P3, charge -3, SMILES NC(=O)C1=CC=C[N+]([C@@H]2O[C@H](COP(=O)([O-])OP(=O)([O-])OC[C@H]3O[C@@H](N4C=NC5=C4N=CN=C5N)[C@H](OP(=O)([O-])[O-])[C@@H]3O)[C@@H](O)[C@H]2O)=C1
- 4-methyl-3-oxohexanoyl-[ACP] (MNXM1091343; rheaG:9942)
- NADPH (MNXM738702; chebi:57783), C21H26N7O17P3, charge -4, SMILES NC(=O)C1=CN([C@@H]2O[C@H](COP(=O)([O-])OP(=O)([O-])OC[C@H]3O[C@@H](N4C=NC5=C4N=CN=C5N)[C@H](OP(=O)([O-])[O-])[C@@H]3O)[C@@H](O)[C@H]2O)C=CC1

The same reaction in each source database:
- Rhea 55120: 4-methyl-3-oxohexanoyl-[ACP] + NADPH + H(+) = (3R)-hydroxy-4-methylhexanoyl-[ACP] + NADP(+)
